MNXR197243: tartronate semialdehyde reductase

Reaction: (R)-glycerate (MNXM1136254) + NAD(P) (MNXM137) = NAD(P)H (MNXM162231) + 2-hydroxy-3-oxopropanoate (MNXM475)
Not balanced or not checked.
EC numbers: 1.1.1.60 (2-hydroxy-3-oxopropionate reductase)

The same reaction in each source database:
- ModelSEED rxn27397 (tartronate semialdehyde reductase; (R)-glycerate:NAD(P)+ oxidoreductase; 2-hydroxy-3-oxopropionate reductase; TSA-REDUCT-RXN.c): Glycerate + NAD-P-OR-NOP = H+ + Tartronate semialdehyde + NADH-P-OR-NOP
